Regulon: TM0766 regulon
Organism: Thermosipho africanus TCF52B
Source: RegPrecise 3
Regulator type: Transcription factor
Regulation mode: repressor
Size: 1 genes in 1 operons
Method: comparative genomics reconstruction; positions are relative to the first gene's start codon
Biological process: Hypothetical ABC transporter
Regulator family: GntR/Others
Regulator locus tag: THA_1439
Regulog: TM0766 - Thermotogales

Regulated operons:
Operon TM0766
  Site: CTGTAATATTATAATATTACAG at -38 (score 7.6)
  TM0766 (THA_1439): hypothetical regulator TM0766, GntR family
